Regulatory mechanisms of ferroptosis within cells
Regulation of mitochondrial iron homeostasis in tumor cells. Xuyang Chen, et al. Mol Med. 2026;32(NA). PMC13005405, F4

Regulatory mechanisms of ferroptosis within cells. Fe2⁺ is imported into the mitochondrial matrix by MFRN1/2 and fed into the ISC assembly complex (NFS1, ISD11, U-type scaffold ISCU, NFU1, BOLA3, GLRX5, HSCB, FDX2) to synthesize Fe–S clusters. These clusters are inserted into respiratory-chain complexes I (NDUFS1/2/3/7/8 with [2Fe-2S] and [4Fe-4S]), II (SDHA-SDHB [2Fe-2S], [4Fe-4S], [3Fe-4S]), and III (UQCRFS1 Rieske [2Fe-2S]) where they transfer electrons to cytochrome c (CYCS) and onward to complex IV, undergo redox cycling, sense mitochondrial ROS, and bind the inhibitor rotenone. Fe–S deficiency disrupts the electron-transport chain, increases lipid peroxidation and sensitizes cells to ferroptosis. Electrons from fatty-acid β-oxidation are delivered to coenzyme Q via ETFA-ETFB-ETFDH. GPX4, using GSH generated by GCLC/GCLM and supplied by SLC25A39, reduces lipid hydroperoxides; FSP1 (coQ-NAD(P)H oxidoreductase) regenerates CoQH2; both inhibit ferroptosis. Copper ions (Cu2⁺) reduced to Cu⁺ by COX17 and SLC25A33 promote cuproptosis, which overlaps with ferroptosis through lipid peroxidation. The figure thereby compiles all annotated proteins, metabolic pathways, redox reactions and mitochondrial functions that collectively regulate ferroptosis. ASN: Fatty acid synthetase, catalyzes the conversion of acetyl-CoA to fatty acids. CIC: Mitochondrial carrier for fatty acids, transports fatty acids into the mitochondria. Pyr: Pyruvate, derived from glucose (Glc) during glycolysis. It enters the mitochondria through MPC (pyruvate carrier) and is converted to acetyl-CoA, participating in the tricarboxylic acid cycle (TCA cycle). Cit: Citrate; α-KG: alpha-ketoglutarate, plays an important role in DNA demethylation, working with the TET protein family to convert 5-methylcytosine (5mC) to 5-hydroxymethylcytosine (5hmC), 5-formylcytosine (5fC), and 5-carboxylcytosine (5caC); Suc-CoA: Succinyl-CoA; Fum: Fumarate; Mal: Malate; OA: Oxaloacetate acid

Possible Homo sapiens genes, matched automatically to the figure's text: CIT, CIC, DLAT, DLD, LIAS, CS, SLC25A31, MAL, OGDH, FDXR, DLST, FDX1, COX17, SLC25A3, FES, ETFDH, C2, MT-CYB, GPX4, SLC25A39
